Possible Homo sapiens genes, matched automatically to the figure's text: TCF7, RUNX1, ELK3, RUNX2, IRF1, RORA, PPARD, CEBPA, JUN, FLI1, STAT3, HLF, CEBPE, REL, ERG

Caption: The network involved in HSC establishment and development (red nodes), cell growth control (blue nodes) and multipotency (orange nodes) was identified among up-regulated genes in CD34+ cells (>2 fold) and displayed by Ingenuity Pathway Analysis software (IPA). Gray lines are IPA annotated relations based on the literature. Pink lines indicate TCF7 or RUNX1 binding to gene targets that were identified by our ChIP-Seq experiments. The shades of green color of the nodes in the network indicate the level of up-regulation in CD34+ cells. Sox4, Mpo, Tal1 and Ppard were TCF7 binding targets that were added to the network manually because of their obvious interesting function in hematopoiesis and self-renewal. All other nodes were from default IPA analysis. Direct relations were indicated by solid line or arrows. Indirect relations were indicated by dotted line. Please see Ingenuity Pathway Analysis software (IPA https://analysis.ingenuity.com/) Online Help section for detailed definitions.
Paper: Tcf7 Is an Important Regulator of the Switch of Self-Renewal and Differentiation in a Multipotential Hematopoietic Cell Line. Jia Qian Wu, et al. PLoS Genet. 2012 Mar;8(3):e1002565. PMC3297581, Figure 6
Pathway figure: Tcf7 Is an Important Regulator of the Switch of Self-Renewal and Differentiation in a Multipotential Hematopoietic Cell Line
